Relations of Homo sapiens ARHGEF25 in NCI Pathway Interaction Database, through Pathway Commons
These relations were computed from reaction records, so a cited paper may support only one of the underlying steps.

ARHGEF25 changes the state of CDC42 [PMID 1429634, 1439791, 1956381, 7479768, 7721814, 7753201 and 119 more]; RAC1 [PMID 7479768, 7721814, 7753201, 7980444, 8276860, 8297393 and 160 more].